Automatic matches of the figure's words to Homo sapiens gene names (unchecked): ME1, MSN, RAB18

Caption: Schematic representation of crosstalk among various molecules involved in signalling of glyoxalases in plants. Glyoxalase pathway mediated MG detoxification in plants is controlled by intricate mechanisms involving a plethora of signalling molecules such as phytohormones, messenger molecules, nutrients, reaction substrates and secondary metabolites. A crosstalk between these molecules facilitates optimal regulation of glyoxalases that are best suited for plant survival. Red and yellow arrows and/or arrowheads indicate upregulation of GLYI and GLYII, respectively whereas corresponding coloured circles and/or flatheads represent downregulation/inhibition, combination of arrowhead and circle represent both up and downregulation (as reports pertaining to both conditions available). NR, Nitrate reductase; CaMK, Calmodulin Kinase; GA, Gibberellin; JA, Jasmonic acid; ABA, Abscisic acid; SA, Salicylic acid; BR, Brassinosteroid; H2O2, Hydrogen peroxide; NO, Nitric oxide; H2S, Hydrogen sulphide; Ca2+, Calcium; Mel, Melatonin; NO3−, Nitrate; NH4+, Ammonia; MG, Methylglyoxal; GSH, reduced glutathione; SLG, S-D-lactoylglutathione; HOG-MAPK, High osmolarity glycerol-Mitogen activated protein kinase pathway; D-LDH, D-lactate Dehydrogenase; GABA, γ-Aminobutyric acid; GAD, Glutamate decarboxylase; ROS, Reactive Oxygen Species; GLYI, Glyoxalase I; GLYII, Glyoxalase II; RD26, Responsive to Desiccation 26; RAB18, Responsive to ABA 18; RD29B, Responsive to Desiccation 29B; Msn2p/Msn4p, Multicopy suppressor of SNF1 (Sucrose Non-fermentable) mutation 2/4p. Dashed line indicates synergistic interactions
Paper: What signals the glyoxalase pathway in plants?. Sampurna Garai, et al. Physiol Mol Biol Plants. 2021 Oct;27(10):2407-2420. PMC8526643, F2
Pathway figure: What signals the glyoxalase pathway in plants?
